EC 1.13.11.35: pyrogallol 1,2-oxygenase (BRENDA)
Reaction: 1,2,3-trihydroxybenzene + O2 = (2Z,4E)-2-hydroxyhexa-2,4-dienedioate
Class: Oxidoreductases > Acting on single donors with incorporation of molecular oxygen (oxygenases) > With incorporation of two atoms of oxygen
Synonyms: pyrogallol 1,2-dioxygenase
MetaCyc pathways: 2,2'-dihydroxybiphenyl degradation

Groseclose, E.E.; Ribbons, D.W. Metabolism of resorcinylic compounds by bacteria: new pathway for resorcinol catabolism in Azotobacter vinelandii (1981), J. Bacteriol., 146, 460-466.
Organisms: Azotobacter vinelandii
Protein: resorcinol-grown cells, not present in succinate grown cells
Natural substrates and products: 1,2,3-trihydroxybenzene + O2 -> (Z)-5-oxohex-2-enedioate (enzyme of resorcinol metabolic pathway)
Substrates and products: 1,2,3-trihydroxybenzene + O2 -> (Z)-5-oxohex-2-enedioate
Specific activity: 1780 µmol/min/mg
pH optimum: 7.3 (assay at pH 7.3)